Automatic matches of the figure's words to Homo sapiens gene names (unchecked): CYP27A1, CYP7B1, CYP7A1

Caption: In the alternative bile acid synthesis pathway, cholesterol is transported into mitochondria by StarD1, where CYP27A1 converts it to oxysterols. These oxysterols either enter the classical pathway or activate LXR. In rodents, LXR α upregulates Cyp7a1 and StarD1 while repressing Cyp7b1, enhancing bile acid synthesis. Because CYP27A1 is not strongly feedback-inhibited by bile acids, this pathway functions through a cholesterol-sensitive feed-forward loop, where rising cholesterol increases oxysterol and LXR activation, thereby promoting cholesterol clearance via enhanced bile acid synthesis. StarD1, StAR-related lipid transfer domain protein 1; CYP, cytochrome P450; LXR, liver X receptor
Paper: Gut Microbiome and Bile Acid Metabolism in Liver Disease: Mechanisms, Clinical Implications, and Therapeutic Opportunities. Huiping Zhou, et al. Pharmacol Rev. 2026 Mar;78(2). PMC13258129, F8
Pathway figure: Feed-forward regulation of bile acid synthesis
